Enzyme class EC 2.7.12.-: Transferases > Transferring phosphorus-containing groups > Dual-specificity kinases (those acting on Ser/Thr and Tyr residues)

Members:

- EC 2.7.12.1: dual-specificity kinase. (1) L-seryl-[protein] + ATP = O-phospho-L-seryl-[protein] + ADP + H(+). (2) L-threonyl-[protein] + ATP = O-phospho-L-threonyl-[protein] + ADP + H(+). (3) L-tyrosyl-[protein] + ATP = O-phospho-L-tyrosyl-[protein] + ADP + H(+)
- EC 2.7.12.2: mitogen-activated protein kinase kinase. (1) L-seryl-[protein] + ATP = O-phospho-L-seryl-[protein] + ADP + H(+). (2) L-threonyl-[protein] + ATP = O-phospho-L-threonyl-[protein] + ADP + H(+). (3) L-tyrosyl-[protein] + ATP = O-phospho-L-tyrosyl-[protein] + ADP + H(+)
